EC 1.8.5.3: dimethylsulfoxide reductase (BRENDA) (part 2 of 4)

Metals and ions:
- kinetic and spectroscopic analysis of molybdenum-DMSO reductase and a tungsten-substituted form of DMSO reductase, overview. Partial reduction with sodium dithionite yields a well-resolved W(V) EPR signal of the so-called high-g split type that exhibits markedly greater g-anisotropy than the corresponding Mo(V) signal of the native form of the enzyme, with the g values shifted to higher magnetic field by as much as DELTAgave = 0.056. Deuteration of the enzyme confirms that the coupled proton is solvent-exchangeable, allowing to accurately simulate the tungsten hyperfine coupling. Global curve-fitting analysis of UV/vis absorption spectra observed in the course of the reaction of the tungsten-substituted enzyme with sodium dithionite affords a well-defined absorption spectrum for the W(V) species. The absorption spectrum for this species exhibits significantly larger molar extinction coefficients than either the reduced or the oxidized spectrum. This spectrum, in conjunction with those for fully oxidized W(VI) and fully reduced W(IV) enzyme, is used to deconvolute the absorption spectra seen in the course of turnover, in which the enzyme is reacted with sodium dithionite and DMSO, demonstrating that the W(V) is an authentic catalytic intermediate that accumulates to approximately 50% of the total enzyme in the steady state. At the end of turnover, in the presence of excess dithionite, the fully reduced W-DMSOR accumulates. That no W(IV)-DMSO intermediate is seen during turnover indicates that DMS does not rebind to the oxidized W-DMSOR; Cereibacter sphaeroides [Pacheco 2018]
- Molybdenum (formation of the intermediate formed by reaction of DMSOR with dimethylsulfide occurs at a redox potential that is 80 mV higher than that required for reduction of Mo(VI) to Mo(IV) in the free enzyme. In the back-assay the Mo(IV) state may at least in part be by-passed via two successive one electron-reactions of the intermediate with the electron-acceptor); Rhodobacter capsulatus [Bray 2001]
- Molybdenum (reaction profile for oxygen atom transfer from dimethylsulfoxide to [Mo(IV)(OMe)(S2C2H2)2]1- compared to the corresponding reaction with [W(IV)(OMe)(S2C2H2)2]1-. Both reaction profiles involve two transition states separated by a well-defined intermediate. The second transition state TS2 is clearly rate-limiting for the Mo system); synthetic construct [McNamara 2005]
- Molybdenum (reequired); Halobacterium salinarum [Miralles-Robledillo 2019]
- Molybdenum (required); Escherichia coli, Rhodobacter capsulatus, Cereibacter sphaeroides [Miralles-Robledillo 2019, Mintmier 2021, Kirk 2020, Wells 2020]
- Molybdenum (required, Mo-DMSOR); Cereibacter sphaeroides [Pacheco 2018]
- Molybdenum (the bis-molybdopterin guanine dinucleotide cofactor of the single chain protein has the molybdenum ion bound to the cis-dithiolene group of only one molybdopterin guanine dinucleotide molecule. Three additional ligands, two oxo groups and the oxygen of a serine side-chain, are bound to the molybdenum ion. The second molybdopterin system is not part of the ligand sphere of the metal center); Rhodobacter capsulatus [Schneider 1996]
- Molybdenum (the complex trichloro(2',5'-quinoid-7,8-dihydro-(2'H+,6H)-pterin)oxomolybdenum(IV) is able to reduce the substrate dimethyl sulfoxide to dimethyl sulfide under very mild conditions and accompanied by oxidation of the quinoid dihydropterin to pterin and oxidation of Mo(IV) to Mo(VI)); synthetic construct [Fischer 1993]
- Molybdenum (the oxidized active site has four Mo-S ligands at 2.43 A, one Mo=O at 1.71 A, and a longer Mo-O at 1.90 A. The oxidized enzyme is a monooxomolybdenum(VI) species coordinated by two molybdopterin dithiolenes and a serine. Results suggest that the form found in vivo is the monooxobis(molybdopterin) species); Escherichia coli [George 2007a]
- Molybdenum enzyme contains a molybdo-bis(pyranopterin guanine dinucleotide) cofactor; Escherichia coli [Tang 2013]
- Molybdenum the molybdenum cofactor is necessary for proteolytic processing of the precursor to the mature enzyme on the periplasmic side of the membrane, whereas binding of the precursor to the membrane and translocation across it can occur in the absence of the cofactor; Cereibacter sphaeroides [Masui 1992]
- tungstate in the presence of the molybdenum antagonist tungstate, wild-type enzyme lacks molybdo-bis(pyranopterin guanine dinucleotide), but is translocated via the Tat translocon and assembles on the periplasmic side of the membrane as an apoenzyme; Escherichia coli [Tang 2013]
- Tungsten (W-DMSOR, can substitute for molybdenum, the W-DMSOR shows 30fold higher activity than the molybdenum-containing enzyme, Mo-DMSOR. Rapid-scanning stopped-flow traces showing the enzyme monitored turnover of 0.032 mM W-DMSOR with 10 mM sodium dithionite and 0.25 mM DMSO performed in 50 mM KH2PO4, 0.6 mM EDTA, pH 6.0 at 25°C); Cereibacter sphaeroides [Pacheco 2018]
- Tungsten (may replace molybdenum. Tungsten is ligated by the dithiolene group of the two pyranopterins, the oxygen atom of Ser147 plus another oxygen atom, and is located in a very similar site to that of molybdenum in Mo-DMSOR. W-DMSOR is significantly more active than Mo-DMSOR in catalysing the reduction of dimethylsulfoxide but shows no significant ability to catalyse the oxidation of dimethylsulfide); Rhodobacter capsulatus [Stewart 2000]
- Tungsten (reaction profile for oxygen atom transfer from dimethylsulfoxide to [Mo(IV)(OMe)(S2C2H2)2]1- compared to the corresponding reaction with [W(IV)(OMe)(S2C2H2)2]1-. Both reaction profiles involve two transition states separated by a well-defined intermediate. The two transition states have a similar energy for the W system. The activation energy for oxygen atom transfer from dimethylsulfoxide to [W(IV)(OMe)(S2C2H2)2]1- is ca. 23 kJ per mol lower for the corresponding reaction with Mo, consistent with the significantly faster rate of reduction of dimethylsulfoxide by Rhodobacter capsulatus W-dimethylsulfoxide reductase than by its Mo counterpart); synthetic construct [McNamara 2005]

Inhibitors (-):
- 2-n-heptyl-4-hydroxyquinoline N-oxide residues Pro80, Ser81, Cys102, and Tyr104 of electron transfer subunit DmsB are located at the DmsB-DmsC interface and are critical for the binding of the MQH2 inhibitor analogue 2-n-heptyl-4-hydroxyquinoline N-oxide; Escherichia coli [Cheng 2005]
- 2-n-heptyl-4-hydroxyquinoline-N-oxide (menaquinol analogue. 2-n-Heptyl-4-hydroxyquinoline-N-oxide fluorescence is quenched when 2-n-heptyl-4-hydroxyquinoline-N-oxide binds to the holoenzyme DmsABC. The binding stoichiometry is about 1:1. There is one high-affinity 2-n-heptyl-4-hydroxyquinoline-N-oxide binding site per DmsABC molecule located in the DmsC subunit. The interaction follows a two-step equilibrium model, a fast bimolecular step followed by a slow unimolecular step. The quenching of 2-n-heptyl-4-hydroxyquinoline-N-oxide fluorescence occurs in the bimolecular step); Escherichia coli [Zhao 1998]

KM:
- pre-steady-state kinetics and enzyme-monitored turnover, and steady-state kinetics, kinetic analysis of molybdenum-DMSO reductase and a tungsten-substituted form of DMSO reductase, overview; Cereibacter sphaeroides [Pacheco 2018]
- 0.001 mM for Pyridine N-oxide (mutant A178Q, pH not specified in the publication, temperature not specified in the publication); Escherichia coli [Simala-Grant 1998]
- 0.001 mM for reduced benzyl viologen (mutant A178Q, pH not specified in the publication, temperature not specified in the publication); Escherichia coli [Simala-Grant 1998]
- 0.007 mM for Dimethylsulfoxide (wild-type, pH 8.0, temperature not specified in the publication); Cereibacter sphaeroides [Johnson 2001]
- 0.0097 mM for Dimethylsulfoxide (wild-type, pH not specified in the publication, temperature not specified in the publication); Rhodobacter capsulatus [Ridge 2004]
- 0.019 mM for reduced benzyl viologen (mutant Q179I, pH not specified in the publication, temperature not specified in the publication); Escherichia coli [Simala-Grant 1998]
- 0.019 mM for reduced benzyl viologen (mutant W357Y, pH not specified in the publication, temperature not specified in the publication); Escherichia coli [Simala-Grant 1998]
- 0.02 mM for adenosine-1N-oxide (wild-type, pH 8.0, temperature not specified in the publication); Cereibacter sphaeroides [Johnson 2001]
- 0.02 mM for reduced benzyl viologen (mutant M147I, pH not specified in the publication, temperature not specified in the publication); Escherichia coli [Simala-Grant 1998]
- 0.023 mM for reduced benzyl viologen (mutant W357F, pH not specified in the publication, temperature not specified in the publication); Escherichia coli [Simala-Grant 1998]
- 0.024 mM for Pyridine N-oxide (mutant T148S, pH not specified in the publication, temperature not specified in the publication); Escherichia coli [Simala-Grant 1998]
- 0.024 mM for reduced benzyl viologen (mutant W357C, pH not specified in the publication, temperature not specified in the publication); Escherichia coli [Simala-Grant 1998]
- 0.0261 mM for Dimethylsulfoxide (mutant W116F, pH not specified in the publication, temperature not specified in the publication); Rhodobacter capsulatus [Ridge 2004]
- 0.028 mM for Pyridine N-oxide (mutant W357Y, pH not specified in the publication, temperature not specified in the publication); Escherichia coli [Simala-Grant 1998]
- 0.028 mM for reduced benzyl viologen (mutant W191G, pH not specified in the publication, temperature not specified in the publication); Escherichia coli [Simala-Grant 1998]
- 0.0282 mM for Dimethylsulfoxide (pH 6.0, 25°C, recombinant NapA mutant C176D); Escherichia coli [Mintmier 2021]
- 0.032 mM for reduced benzyl viologen (wild-type, pH not specified in the publication, temperature not specified in the publication); Escherichia coli [Simala-Grant 1998]
- 0.033 mM for reduced benzyl viologen (mutant G190V, pH not specified in the publication, temperature not specified in the publication); Escherichia coli [Simala-Grant 1998]
- 0.034 mM for Pyridine N-oxide (mutant Q179I, pH not specified in the publication, temperature not specified in the publication); Escherichia coli [Simala-Grant 1998]
- 0.038 mM for reduced benzyl viologen (mutant G167N, pH not specified in the publication, temperature not specified in the publication); Escherichia coli [Simala-Grant 1998]
- 0.038 mM for reduced benzyl viologen (mutant G190D, pH not specified in the publication, temperature not specified in the publication); Escherichia coli [Simala-Grant 1998]
- 0.039 mM for reduced benzyl viologen (mutant A181T, pH not specified in the publication, temperature not specified in the publication); Escherichia coli [Simala-Grant 1998]
- 0.04 mM for reduced benzyl viologen (mutant M147L, pH not specified in the publication, temperature not specified in the publication); Escherichia coli [Simala-Grant 1998]
- 0.043 mM for 2-chloropyridine N-oxide (pH 7.0, 30°C); Escherichia coli [Simala-Grant 1996]
- 0.045 mM for 3-amidopyridine N-oxide (pH 7.0, 30°C); Escherichia coli [Simala-Grant 1996]
- 0.048 mM for Pyridine N-oxide (mutant W191G, pH not specified in the publication, temperature not specified in the publication); Escherichia coli [Simala-Grant 1998]
- 0.048 mM for Pyridine N-oxide (mutant W357F, pH not specified in the publication, temperature not specified in the publication); Escherichia coli [Simala-Grant 1998]
- 0.06 mM for tetramethylene sulfoxide (pH 7.0, 30°C); Escherichia coli [Simala-Grant 1996]
- 0.064 mM for Dimethylsulfoxide (W-DMSOR, pH 6.0, temperature not specified in the publication); Cereibacter sphaeroides [Pacheco 2018]
- 0.076 mM for Pyridine N-oxide (mutant G167N, pH not specified in the publication, temperature not specified in the publication); Escherichia coli [Simala-Grant 1998]
- 0.076 mM for reduced benzyl viologen (mutant R149C, pH not specified in the publication, temperature not specified in the publication); Escherichia coli [Simala-Grant 1998]
- 0.08 mM for adenosine-1N-oxide (mutant Y114A, pH 8.0, temperature not specified in the publication); Cereibacter sphaeroides [Johnson 2001]
- 0.089 mM for 3-methylpyridine N-oxide (pH 7.0, 30°C); Escherichia coli [Simala-Grant 1996]
- 0.09 mM for methionine sulfoxide (pH 7.0, 30°C); Escherichia coli [Simala-Grant 1996]
- 0.092 mM for 2-methylpyridine N-oxide (pH 7.0, 30°C); Escherichia coli [Simala-Grant 1996]
- 0.094 mM for 3-hydroxymethylpyridine N-oxide (pH 7.0, 30°C); Escherichia coli [Simala-Grant 1996]
- 0.094 mM for Pyridine N-oxide (pH 7.0, 30°C); Escherichia coli [Simala-Grant 1996]
- 0.095 mM for Pyridine N-oxide (mutant W357C, pH not specified in the publication, temperature not specified in the publication); Escherichia coli [Simala-Grant 1998]
- 0.0959 mM for Trimethylamine-N-oxide (mutant W116F, pH not specified in the publication, temperature not specified in the publication); Rhodobacter capsulatus [Ridge 2004]
- 0.1 mM for Pyridine N-oxide (wild-type, pH not specified in the publication, temperature not specified in the publication); Escherichia coli [Simala-Grant 1998]
- 0.11 mM for Pyridine N-oxide (mutant M147L, pH not specified in the publication, temperature not specified in the publication); Escherichia coli [Simala-Grant 1998]
- 0.11 mM for reduced benzyl viologen (mutant T148S, pH not specified in the publication, temperature not specified in the publication); Escherichia coli [Simala-Grant 1998]
- 0.12 mM for Pyridine N-oxide (mutant G190V, pH not specified in the publication, temperature not specified in the publication); Escherichia coli [Simala-Grant 1998]
- 0.12 mM for Pyridine N-oxide (mutant R149C, pH not specified in the publication, temperature not specified in the publication); Escherichia coli [Simala-Grant 1998]
- 0.14 mM for Pyridine N-oxide (mutant G190D, pH not specified in the publication, temperature not specified in the publication); Escherichia coli [Simala-Grant 1998]
- 0.158 mM for 3alpha-hydroxybenzylpyridine N-oxide (pH 7.0, 30°C); Escherichia coli [Simala-Grant 1996]
- 0.18 mM for Dimethylsulfoxide (mutant Y114F, pH 8.0, temperature not specified in the publication); Cereibacter sphaeroides [Johnson 2001]
- 0.18 mM for Dimethylsulfoxide (pH 7.0, 30°C); Escherichia coli [Simala-Grant 1996]
- 0.18 mM for Pyridine N-oxide (mutant M147I, pH not specified in the publication, temperature not specified in the publication); Escherichia coli [Simala-Grant 1998]
- 0.193 mM for Trimethylamine-N-oxide (wild-type, pH not specified in the publication, temperature not specified in the publication); Rhodobacter capsulatus [Ridge 2004]
- 0.21 mM for DL-methyl phenyl sulfoxide (pH 7.0, 30°C); Escherichia coli [Simala-Grant 1996]
- 0.24 mM for Pyridine N-oxide (mutant A181T, pH not specified in the publication, temperature not specified in the publication); Escherichia coli [Simala-Grant 1998]
- 0.246 mM for 4-phenylpyridine N-oxide (pH 7.0, 30°C); Escherichia coli [Simala-Grant 1996]
- 0.33 mM for methionine sulfoxide (wild-type, pH 8.0, temperature not specified in the publication); Cereibacter sphaeroides [Johnson 2001]
- 0.372 mM for 4-hydroxymethylpyridine N-oxide (pH 7.0, 30°C); Escherichia coli [Simala-Grant 1996]
- 0.4 mM for Dimethylsulfoxide (mutant Y114A, pH 8.0, temperature not specified in the publication); Cereibacter sphaeroides [Johnson 2001]
- 0.452 mM for 4-methylpyridine N-oxide (pH 7.0, 30°C); Escherichia coli [Simala-Grant 1996]
- 0.513 mM for 4-chloropyridine N-oxide (pH 7.0, 30°C); Escherichia coli [Simala-Grant 1996]
- 0.52 mM for adenosine-1N-oxide (mutant Y114F, pH 8.0, temperature not specified in the publication); Cereibacter sphaeroides [Johnson 2001]
- 0.83 mM for dimethyldodecylamine N-oxide (pH 7.0, 30°C); Escherichia coli [Simala-Grant 1996]
- 1.1 mM for reduced benzyl viologen (mutant R217Q, pH not specified in the publication, temperature not specified in the publication); Escherichia coli [Simala-Grant 1998]
- 11.1 mM for 4-methylmorpholine N-oxide (pH 7.0, 30°C); Escherichia coli [Simala-Grant 1996]
- 16 mM for methionine sulfoxide (mutant Y114A, pH 8.0, temperature not specified in the publication); Cereibacter sphaeroides [Johnson 2001]
- 19 mM for methionine sulfoxide (mutant Y114F, pH 8.0, temperature not specified in the publication); Cereibacter sphaeroides [Johnson 2001]
- 2.3 mM for Trimethylamine N-oxide (mutant Y114A, pH 8.0, temperature not specified in the publication); Cereibacter sphaeroides [Johnson 2001]
- 20.2 mM for Trimethylamine N-oxide (pH 7.0, 30°C); Escherichia coli [Simala-Grant 1996]
- 3.17 mM for 3-hydroxypyridine N-oxide (pH 7.0, 30°C); Escherichia coli [Simala-Grant 1996]
- 3.8 mM for Pyridine N-oxide (mutant R217Q, pH not specified in the publication, temperature not specified in the publication); Escherichia coli [Simala-Grant 1998]
- 4.94 mM for 3-carboxypyridine N-oxide (pH 7.0, 30°C); Escherichia coli [Simala-Grant 1996]
- 68 mM for Trimethylamine N-oxide (wild-type, pH 8.0, temperature not specified in the publication); Cereibacter sphaeroides [Johnson 2001]
- 88 mM for Trimethylamine N-oxide (mutant Y114F, pH 8.0, temperature not specified in the publication); Cereibacter sphaeroides [Johnson 2001]

kcat:
- 0.023 s-1 for Dimethylsulfoxide (pH 6.0, 25°C, recombinant NapA mutant C176D); Escherichia coli [Mintmier 2021]
- 10 s-1 for Pyridine N-oxide (mutant A178Q, pH not specified in the publication, temperature not specified in the publication); Escherichia coli [Simala-Grant 1998]
- 100 s-1 for Pyridine N-oxide (mutant W357C, pH not specified in the publication, temperature not specified in the publication); Escherichia coli [Simala-Grant 1998]
- 11.3 s-1 for Trimethylamine-N-oxide (mutant W116F, pH not specified in the publication, temperature not specified in the publication); Rhodobacter capsulatus [Ridge 2004]
- 110 s-1 for adenosine-1N-oxide (wild-type, pH 8.0, temperature not specified in the publication); Cereibacter sphaeroides [Johnson 2001]
- 110 s-1 for Pyridine N-oxide (mutant M147L, pH not specified in the publication, temperature not specified in the publication); Escherichia coli [Simala-Grant 1998]
- 110 s-1 for reduced benzyl viologen (mutant G190V, pH not specified in the publication, temperature not specified in the publication); Escherichia coli [Simala-Grant 1998]
- 1120 s-1 for Dimethylsulfoxide (W-DMSOR, pH 6.0, temperature not specified in the publication); Cereibacter sphaeroides [Pacheco 2018]
- 119 s-1 for tetramethylene sulfoxide (pH 7.0, 30°C); Escherichia coli [Simala-Grant 1996]
- 120 s-1 for Pyridine N-oxide (mutant R217Q, pH not specified in the publication, temperature not specified in the publication); Escherichia coli [Simala-Grant 1998]
- 1200 s-1 for adenosine-1N-oxide (mutant Y114A, pH 8.0, temperature not specified in the publication); Cereibacter sphaeroides [Johnson 2001]
- 1203 s-1 for Trimethylamine N-oxide (pH 7.0, 30°C); Escherichia coli [Simala-Grant 1996]
- 134.5 s-1 for Trimethylamine-N-oxide (wild-type, pH not specified in the publication, temperature not specified in the publication); Rhodobacter capsulatus [Ridge 2004]
- 14 s-1 for reduced benzyl viologen (mutant G167N, pH not specified in the publication, temperature not specified in the publication); Escherichia coli [Simala-Grant 1998]
- 168 s-1 for 3-carboxypyridine N-oxide (pH 7.0, 30°C); Escherichia coli [Simala-Grant 1996]
- 17 s-1 for reduced benzyl viologen (mutant W357F, pH not specified in the publication, temperature not specified in the publication); Escherichia coli [Simala-Grant 1998]
- 17 s-1 for reduced benzyl viologen (pH 8.0, 25°C); Rhodobacter capsulatus [Adams 1999]
- 180 s-1 for Dimethylsulfoxide (mutant Y114F, pH 8.0, temperature not specified in the publication); Cereibacter sphaeroides [Johnson 2001]
- 180 s-1 for methionine sulfoxide (mutant Y114F, pH 8.0, temperature not specified in the publication); Cereibacter sphaeroides [Johnson 2001]
- 19 s-1 for reduced benzyl viologen (mutant Q179I, pH not specified in the publication, temperature not specified in the publication); Escherichia coli [Simala-Grant 1998]
- 190 s-1 for Pyridine N-oxide (mutant G190D, pH not specified in the publication, temperature not specified in the publication); Escherichia coli [Simala-Grant 1998]
- 190 s-1 for Pyridine N-oxide (mutant M147I, pH not specified in the publication, temperature not specified in the publication); Escherichia coli [Simala-Grant 1998]
- 1900 s-1 for Trimethylamine N-oxide (mutant Y114A, pH 8.0, temperature not specified in the publication); Cereibacter sphaeroides [Johnson 2001]
- 200 s-1 for Pyridine N-oxide (wild-type, pH not specified in the publication, temperature not specified in the publication); Escherichia coli [Simala-Grant 1998]
- 21 s-1 for dimethyl sulfoxide (enzyme Mo-DMSOR with molybdenum in the catalytic centre, pH not specified in the publication, temperature not specified in the publication); Rhodobacter capsulatus [Stewart 2000]
- 210 s-1 for reduced benzyl viologen (mutant A181T, pH not specified in the publication, temperature not specified in the publication); Escherichia coli [Simala-Grant 1998]
- 212 s-1 for 4-chloropyridine N-oxide (pH 7.0, 30°C); Escherichia coli [Simala-Grant 1996]
- 214 s-1 for 3-hydroxymethylpyridine N-oxide (pH 7.0, 30°C); Escherichia coli [Simala-Grant 1996]
- 2200 s-1 for adenosine-1N-oxide (mutant Y114F, pH 8.0, temperature not specified in the publication); Cereibacter sphaeroides [Johnson 2001]
- 226 s-1 for 4-hydroxymethylpyridine N-oxide (pH 7.0, 30°C); Escherichia coli [Simala-Grant 1996]
- 229 s-1 for 3alpha-hydroxybenzylpyridine N-oxide (pH 7.0, 30°C); Escherichia coli [Simala-Grant 1996]
- 23 s-1 for reduced benzyl viologen (mutant A178Q, pH not specified in the publication, temperature not specified in the publication); Escherichia coli [Simala-Grant 1998]
- 2300 s-1 for Trimethylamine N-oxide (wild-type, pH 8.0, temperature not specified in the publication); Cereibacter sphaeroides [Johnson 2001]
- 231 s-1 for 3-methylpyridine N-oxide (pH 7.0, 30°C); Escherichia coli [Simala-Grant 1996]
- 237 s-1 for 3-amidopyridine N-oxide (pH 7.0, 30°C); Escherichia coli [Simala-Grant 1996]
- 239 s-1 for dimethyldodecylamine N-oxide (pH 7.0, 30°C); Escherichia coli [Simala-Grant 1996]
- 24 s-1 for reduced benzyl viologen (mutant W357Y, pH not specified in the publication, temperature not specified in the publication); Escherichia coli [Simala-Grant 1998]
- 243 s-1 for Pyridine N-oxide (pH 7.0, 30°C); Escherichia coli [Simala-Grant 1996]
- 247 s-1 for 2-methylpyridine N-oxide (pH 7.0, 30°C); Escherichia coli [Simala-Grant 1996]
- 260 s-1 for Pyridine N-oxide (mutant G190V, pH not specified in the publication, temperature not specified in the publication); Escherichia coli [Simala-Grant 1998]
- 268 s-1 for 4-methylpyridine N-oxide (pH 7.0, 30°C); Escherichia coli [Simala-Grant 1996]
- 27 s-1 for reduced benzyl viologen (mutant M147I, pH not specified in the publication, temperature not specified in the publication); Escherichia coli [Simala-Grant 1998]
- 27 s-1 for reduced methyl viologen (pH 8.0, 25°C); Rhodobacter capsulatus [Adams 1999]
- 28.4 s-1 for dithane 1-oxide (pH 7.0, 30°C); Escherichia coli [Simala-Grant 1996]
- 297 s-1 for 4-phenylpyridine N-oxide (pH 7.0, 30°C); Escherichia coli [Simala-Grant 1996]
- 3-6 s-1 for Pyridine N-oxide (mutant Q179I, pH not specified in the publication, temperature not specified in the publication); Escherichia coli [Simala-Grant 1998]
- 30.3 s-1 for 4-carboxypyridine N-oxide (pH 7.0, 30°C); Escherichia coli [Simala-Grant 1996]
- 307 s-1 for 2-chloropyridine N-oxide (pH 7.0, 30°C); Escherichia coli [Simala-Grant 1996]
- 33 s-1 for Pyridine N-oxide (mutant W357Y, pH not specified in the publication, temperature not specified in the publication); Escherichia coli [Simala-Grant 1998]
- 370 s-1 for reduced benzyl viologen (mutant T148S, pH not specified in the publication, temperature not specified in the publication); Escherichia coli [Simala-Grant 1998]
- 39 s-1 for reduced benzyl viologen (mutant M147L, pH not specified in the publication, temperature not specified in the publication); Escherichia coli [Simala-Grant 1998]
- 41 s-1 for Pyridine N-oxide (mutant W357F, pH not specified in the publication, temperature not specified in the publication); Escherichia coli [Simala-Grant 1998]
- 42.9 s-1 for Dimethylsulfoxide (wild-type, pH not specified in the publication, temperature not specified in the publication); Rhodobacter capsulatus [Ridge 2004]
- 429 s-1 for 3-hydroxypyridine N-oxide (pH 7.0, 30°C); Escherichia coli [Simala-Grant 1996]
- 4300 s-1 for Trimethylamine N-oxide (mutant Y114F, pH 8.0, temperature not specified in the publication); Cereibacter sphaeroides [Johnson 2001]
- 46 s-1 for reduced benzyl viologen (mutant W357C, pH not specified in the publication, temperature not specified in the publication); Escherichia coli [Simala-Grant 1998]
- 47 s-1 for reduced benzyl viologen (mutant W191G, pH not specified in the publication, temperature not specified in the publication); Escherichia coli [Simala-Grant 1998]
- 470 s-1 for dimethyl sulfoxide (enzyme W-DMSOR with tungsten in the catalytic centre, pH not specified in the publication, temperature not specified in the publication); Rhodobacter capsulatus [Stewart 2000]
- 50 s-1 for Dimethylsulfoxide (wild-type, pH 8.0, temperature not specified in the publication); Cereibacter sphaeroides [Johnson 2001]
- 55 s-1 for reduced benzyl viologen (mutant R217Q, pH not specified in the publication, temperature not specified in the publication); Escherichia coli [Simala-Grant 1998]
- 573 s-1 for 4-methylmorpholine N-oxide (pH 7.0, 30°C); Escherichia coli [Simala-Grant 1996]
- 58 s-1 for methionine sulfoxide (wild-type, pH 8.0, temperature not specified in the publication); Cereibacter sphaeroides [Johnson 2001]
- 60 s-1 for reduced benzyl viologen (mutant G190D, pH not specified in the publication, temperature not specified in the publication); Escherichia coli [Simala-Grant 1998]
- 61 s-1 for reduced benzyl viologen (wild-type, pH not specified in the publication, temperature not specified in the publication); Escherichia coli [Simala-Grant 1998]
- 61.1 s-1 for methionine sulfoxide (pH 7.0, 30°C); Escherichia coli [Simala-Grant 1996]
- 67 s-1 for Dimethylsulfoxide (mutant Y114A, pH 8.0, temperature not specified in the publication); Cereibacter sphaeroides [Johnson 2001]
- 68 s-1 for reduced benzyl viologen (mutant R149C, pH not specified in the publication, temperature not specified in the publication); Escherichia coli [Simala-Grant 1998]
- 7 s-1 for Dimethylsulfoxide (mutant W116F, pH not specified in the publication, temperature not specified in the publication); Rhodobacter capsulatus [Ridge 2004]
- 79.9 s-1 for Dimethylsulfoxide (pH 7.0, 30°C); Escherichia coli [Simala-Grant 1996]
- 8 s-1 for 2-carboxypyridine N-oxide (pH 7.0, 30°C); Escherichia coli [Simala-Grant 1996]
- 8 s-1 for 2-mercaptopyridine N-oxide (pH 7.0, 30°C); Escherichia coli [Simala-Grant 1996]
- 8 s-1 for Dimethylsulfide (pH 8.0, 25°C); Rhodobacter capsulatus [Adams 1999]
- 89.3 s-1 for 2-hydroxymethylpyridine N-oxide (pH 7.0, 30°C); Escherichia coli [Simala-Grant 1996]
- 92 s-1 for methionine sulfoxide (mutant Y114A, pH 8.0, temperature not specified in the publication); Cereibacter sphaeroides [Johnson 2001]
- 940 s-1 for Pyridine N-oxide (mutant A181T, pH not specified in the publication, temperature not specified in the publication); Escherichia coli [Simala-Grant 1998]
- 95 s-1 for Pyridine N-oxide (mutant R149C, pH not specified in the publication, temperature not specified in the publication); Escherichia coli [Simala-Grant 1998]
- 96 s-1 for Pyridine N-oxide (mutant T148S, pH not specified in the publication, temperature not specified in the publication); Escherichia coli [Simala-Grant 1998]
- 99 s-1 for Pyridine N-oxide (mutant G167N, pH not specified in the publication, temperature not specified in the publication); Escherichia coli [Simala-Grant 1998]
- 99 s-1 for Pyridine N-oxide (mutant W191G, pH not specified in the publication, temperature not specified in the publication); Escherichia coli [Simala-Grant 1998]
- 99.6 s-1 for DL-methyl phenyl sulfoxide (pH 7.0, 30°C); Escherichia coli [Simala-Grant 1996]

References:
[Schneider 1996] Schneider, F.; Lowe, F.; Huber, R.; Schindelin, H.; Kisker, C.; Knablein, J. Crystal structure of dimethyl sulfoxide reductase from Rhodobacter capsulatus at 1.88 Ang resolution (1996), J. Mol. Biol., 263, 53-69.
[Fischer 1993] Fischer, B.; Schmalle, H.; Dubler, E.; Viscontini, M. Molybdenum-pterin complexes: A functional and structural model for the binding site in the enzyme dimethyl sulfoxide reductase (1993), Adv. Exp. Med. Biol., 338, 369-372.
[Adams 1999] Adams, B.; Smith, A.T.; Bailey, S.; McEwan, A.G.; Bray, R.C. Reactions of dimethylsulfoxide reductase from Rhodobacter capsulatus with dimethyl sulfide and with dimethyl sulfoxide: complexities revealed by conventional and stopped-flow spectrophotometry (1999), Biochemistry, 38, 8501-8511.
[Bray 2001] Bray, R.C.; Adams, B.; Smith, A.T.; Richards, R.L.; Lowe, D.J.; Bailey, S. Reactions of dimethylsulfoxide reductase in the presence of dimethyl sulfide and the structure of the dimethyl sulfide-modified enzyme (2001), Biochemistry, 40, 9810-9820.
[Cheng 2005] Cheng, V.W.; Rothery, R.A.; Bertero, M.G.; Strynadka, N.C.; Weiner, J.H. Investigation of the environment surrounding iron-sulfur cluster 4 of Escherichia coli dimethylsulfoxide reductase (2005), Biochemistry, 44, 8068-8077.
[McNamara 2005] McNamara, J.; Hillier, I.; Bhachu, T.; Garner, C. The nature and function of the catalytic centres of the DMSO reductases (2005), Dalton Trans., 2005, 3572-3579.
[Simala-Grant 1998] Simala-Grant, J.L.; Weiner, J.H. Modulation of the substrate specificity of Escherichia coli dimethylsulfoxide reductase (1998), Eur. J. Biochem., 251, 510-515.
[Ridge 2004] Ridge, J.P.; Aguey-Zinsou, K.F.; Bernhardt, P.V.; Hanson, G.R.; McEwan, A.G. The critical role of tryptophan-116 in the catalytic cycle of dimethylsulfoxide reductase from Rhodobacter capsulatus (2004), FEBS Lett., 563, 197-202.
[George 2007a] George, G.; Doonan, C.; Rothery, R.; Boroumand, N.; Weiner, J. X-ray absorption spectroscopic characterization of the molybdenum site of Escherichia coli dimethyl sulfoxide reductase (2007), Inorg. Chem., 46, 2-4.
[Zhao 1998] Zhao, Z.; Weiner, J. Interaction of 2-n-heptyl-4-hydroxyquinoline-N-oxide with dimethyl sulfoxide reductase of Escherichia coli (1998), J. Biol. Chem., 273, 20758-20763.
[Johnson 2001] Johnson, K.; Rajagopalan, K. An active site tyrosine influences the ability of the dimethyl sulfoxide reductase family of molybdopterin enzymes to reduce S-oxides (2001), J. Biol. Chem., 276, 13178-13185.
[Stewart 2000] Stewart, L.J.; Bailey, S.; Bennett, B.; Charnock, J.M.; Garner, C.D.; McAlpine, A.S. Dimethylsulfoxide reductase: an enzyme capable of catalysis with either molybdenum or tungsten at the active site (2000), J. Mol. Biol., 299, 593-600.
[Simala-Grant 1996] Simala-Grant, J.; Weiner, J. Kinetic analysis and substrate specificity of Escherichia coli dimethyl sulfoxide reductase (1996), Microbiology, 142, 3231-3239.
[Masui 1992] Masui, H.; Fukase, Y.; Satoh, T. Accumulation on the cytoplasmic membrane of the precursor to dimethyl sulfoxide reductase in molybdenum cofactor-deficient mutants of Rhodobacter sphaeroides f. sp. denitrificans (1992), Plant Cell Physiol., 33, 463-469.
[Tang 2013] Tang, H.; Rothery, R.A.; Weiner, J.H. A variant conferring cofactor-dependent assembly of Escherichia coli dimethylsulfoxide reductase (2013), Biochim. Biophys. Acta, 1827, 730-737.
[Miralles-Robledillo 2019] Miralles-Robledillo, J.M.; Torregrosa-Crespo, J.; Martinez-Espinosa, R.M.; Pire, C. DMSO reductase family phylogenetics and applications of extremophiles (2019), Int. J. Mol. Sci., 20, 3349 .
[Pacheco 2018] Pacheco, J.; Niks, D.; Hille, R. Kinetic and spectroscopic characterization of tungsten-substituted DMSO reductase from Rhodobacter sphaeroides (2018), J. Biol. Inorg. Chem., 23, 295-301 .
[Mintmier 2021] Mintmier, B.; McGarry, J.M.; Bain, D.J.; Basu, P. Kinetic consequences of the endogenous ligand to molybdenum in the DMSO reductase family a case study with periplasmic nitrate reductase (2021), J. Biol. Inorg. Chem., 26, 13-28 .
[Kirk 2020] Kirk, M.L.; Kc, K. Molybdenum and tungsten cofactors and the reactions they catalyze (2020), Met. Ions Life Sci., 20, 313-342 .
[Wells 2020] Wells, M.; Kanmanii, N.J.; Al Zadjali, A.M.; Janecka, J.E.; Basu, P.; Oremland, R.S.; Stolz, J.F. Methane, arsenic, selenium and the origins of the DMSO reductase family (2020), Sci. Rep., 10, 10946 .